IMPL2, myo-inositol monophosphatase like 2 (Arabidopsis thaliana)
============================================================

Lipid-related gene in the LIPID MAPS Proteome Database (LMP009946). Gene ID 830067. UniProt Q6NPM8.

Synonyms: HISN7; HISTIDINE BIOSYNTHESIS 7; IMPL2; myo-inositol monophosphatase like 2; T22F8.20; T22F8_20
Alternate names: myo-inositol monophosphatase like 2
EC Number: 3.1.3.15
Summary: Encodes a chloroplast-localized member of the myo-inositol monophosphatase family, IMPL2 (myo-Inositol monophosphatase like 2) that seems to have multiple enzymatic activities. It contributes to histidine biosynthesis based on it histidinol-phosphate phosphatase activity. In addition, the protein can act as an inositol monophosphatase and an L-galactose-1-phosphate phosphatase in vitro.
Catalytic Activity: L-histidinol phosphate + H(2)O = L-histidinol + phosphate.
Catalytic Activity: Myo-inositol phosphate + H(2)O = myo-inositol + phosphate.
Cofactor: Name=Mg(2+); Xref=ChEBI:CHEBI:18420; Evidence={ECO:0000250};
Disruption Phenotype: Embryo lethality. {ECO:0000269 PubMed:19339506, ECO:0000269 PubMed:20023146, ECO:0000269 PubMed:20960216}.
Function: Phosphatase required for histidine production. Acts also on L-galactose 1-phosphate (L-Gal 1-P), D-myoinositol 3-phosphate (D-Ins 3-P) and D-myoinositol 1-phosphate (D-Ins 1-P). {ECO:0000269 PubMed:19339506, ECO:0000269 PubMed:20023146, ECO:0000269 PubMed:20960216}.
Pathway: Amino-acid biosynthesis; L-histidine biosynthesis; L- histidine from 5-phospho-alpha-D-ribose 1-diphosphate: step 8/9.
Pathway: Polyol metabolism; myo-inositol biosynthesis; myo- inositol from D-glucose 6-phosphate: step 2/2.
Similarity: Belongs to the inositol monophosphatase family. {ECO:0000305}.
Subcellular Location: Plastid, chloroplast {ECO:0000269 PubMed:18431481, ECO:0000269 PubMed:20023146}.
Tissue Specificity: Ubiquitous. High expression in roots. Expressed in pistil and seed endosperm. {ECO:0000269 PubMed:20023146, ECO:0000269 PubMed:20960216}.
BioCyc pathways: histidine biosynthesis; L-ascorbate biosynthesis I (L-galactose pathway); myo-inositol biosynthesis
GO function: histidinol-phosphatase activity (IGI); inositol monophosphate 1-phosphatase activity (IEA); inositol monophosphate 3-phosphatase activity (IEA); inositol monophosphate 4-phosphatase activity (IEA); inositol monophosphate phosphatase activity (IGI); metal ion binding (IEA)
GO process: dephosphorylation (IGI); histidine biosynthetic process (IGI); inositol biosynthetic process (IEA); phosphatidylinositol phosphorylation (IEA)
GO component: chloroplast (IDA)
Domains: Histidinol-phosphate phosphatase, putative, inositol monophosphatase; Inositol monophosphatase, metal-binding site; Inositol_monophosphatase